Coenzyme A biosynthesis in Bacillus cereus (strain ATCC 10987 / NRS 248)

Class: Cofactor biosynthesis

Sub-pathway: CoA from (R)-pantothenate
Step 1 of 5: Type II pantothenate kinase, gene coaW (BCE_2940), UniProt Q736G1, EC 2.7.1.33
  (R)-pantothenate + ATP = (R)-4'-phosphopantothenate + ADP + H(+) [RHEA:16373]
  Location: Cytoplasm
  Evidence for the pathway: by sequence model
Step 1 of 5: Type III pantothenate kinase, gene coaX (BCE_0064), UniProt Q73FE2, EC 2.7.1.33
  (R)-pantothenate + ATP = (R)-4'-phosphopantothenate + ADP + H(+) [RHEA:16373]
  Cofactors: NH4(+), K(+)
  Location: Cytoplasm
  Function: Catalyzes the phosphorylation of pantothenate (Pan), the first step in CoA biosynthesis.
  Evidence for the pathway: by sequence model
Step 4 of 5: Phosphopantetheine adenylyltransferase, gene coaD (BCE_3976), UniProt Q732D8, EC 2.7.7.3
  (R)-4'-phosphopantetheine + ATP + H(+) = 3'-dephospho-CoA + diphosphate [RHEA:19801]
  Cofactors: Mg(2+)
  Location: Cytoplasm
  Evidence for the pathway: by sequence model
Step 5 of 5: Dephospho-CoA kinase, gene coaE (BCE_4715), UniProt Q72ZF3, EC 2.7.1.24
  3'-dephospho-CoA + ATP = ADP + CoA + H(+) [RHEA:18245]
  Location: Cytoplasm
  Function: Catalyzes the phosphorylation of the 3'-hydroxyl group of dephosphocoenzyme A to form coenzyme A.
  Evidence for the pathway: by sequence model
